METTL14: pathway-derived functional interactions
Reactome functional interaction network. Organism: Homo sapiens.

METTL14 acts on [catalysis] GTF2F1, GTF2F2, NCBP1, NCBP2, POLR2A, POLR2B, POLR2C, POLR2D, POLR2E, POLR2F, POLR2G, POLR2H, POLR2I, POLR2J, POLR2K, POLR2L.
METTL14 is functionally linked, without direction, to [same complex] METTL3, WTAP.